Organism: Ginkgo biloba (Ginkgo) (Maidenhair tree)

Member: Putative anthocyanidin reductase, UniProt Q5XLY0, EC 1.3.1.-
  Evidence for the pathway: by similarity

Pathway: flavonoid biosynthesis (secondary metabolite biosynthesis) in Ginkgo biloba (Ginkgo) (Maidenhair tree).
